A KEGG ortholog group

This ortholog is O-antigen biosynthesis protein WbqV.
KEGG ortholog K13013
Symbol: wbqV
